Pathway figure: Can a Positive Allosteric Modulation of GABAergic Receptors Improve Motor Symptoms in Patients with Parkinson's Disease? The Potential Role of Zolpidem in the Treatment of Parkinson's Disease
Paper: Can a Positive Allosteric Modulation of GABAergic Receptors Improve Motor Symptoms in Patients with Parkinson's Disease? The Potential Role of Zolpidem in the Treatment of Parkinson's Disease. Antonio Daniele, et al. Parkinsons Dis. 2016;2016:2531812. PMC4886078, F2
Automatic matches of the figure's words to Homo sapiens gene names (unchecked): GPI, GYPE, EEF1A2

Caption: Schematic representation of the activity of the cortical-basal ganglia circuits in normal subjects (a) and in patients with Parkinson's disease/Parkinsonism (b), resulting in a possible compensatory upregulation of GABAA receptors in various nuclei (STN, GPi, and SNr), which are overactive in PD. In PD, the underactivity of GABAergic neurons of the putamen and caudate projecting to GPi and SNr through the direct (D) pathway (b) may result in compensatory upregulation of GABAA receptors [] in deafferented brain structures, namely, the GPi and SNr (b). Similarly, we can hypothesize that in PD the decreased GABAergic inhibition exerted by the external globus pallidus (GPe) through the indirect (I) pathway on the glutamatergic neurons of the STN and the GABAergic neurons of the GPi and SNr (b) may result in compensatory upregulation of GABAA receptors in such deafferented brain structures (STN, GPi, and SNr). Such compensatory upregulation of GABAA receptors in deafferented brain structures (STN, GPi, and SNr) could be more marked in PD patients who, after the administration of zolpidem, show more evident beneficial effects on Parkinsonian motor symptoms and show no or minimal drowsiness. White arrows = excitatory connections; black arrows = inhibitory connections.
